# Prkcb
Organism: Mus musculus
Protein name: Protein kinase C beta type

Ligands in cell-cell communication lists:
1. Rgs2 (Regulator of G protein signaling 2): listed by Ding 2016